beta-D-glucosaminyl-(1->4)-N-acetyl-D-glucosamine + H2O = D-glucosamine + N-acetyl-D-glucosamine
Rhea reaction RHEA:62164

Participants:
- beta-D-glucosaminyl-(1->4)-N-acetyl-D-glucosamine [β-D-glucosaminyl-(1→4)-N-acetyl-D-glucosamine(1+)]: CHEBI:145478; formula C14H27N2O10, charge 1; SMILES CC(=O)N[C@H]1C(O)O[C@H](CO)[C@@H](O[C@@H]2O[C@H](CO)[C@@H](O)[C@H](O)[C@H]2[NH3+])[C@@H]1O
- H2O [water]: CHEBI:15377; formula H2O, charge 0; SMILES O
- D-glucosamine [2-ammonio-2-deoxy-D-glucopyranose]: CHEBI:58723; formula C6H14NO5, charge 1; SMILES [NH3+][C@H]1C(O)O[C@H](CO)[C@@H](O)[C@@H]1O
- N-acetyl-D-glucosamine: CHEBI:506227; formula C8H15NO6, charge 0; SMILES CC(=O)N[C@H]1C(O)O[C@H](CO)[C@@H](O)[C@@H]1O
Reaction SMILES (left to right): CC(=O)N[C@H]1C(O)O[C@H](CO)[C@@H](O[C@@H]2O[C@H](CO)[C@@H](O)[C@H](O)[C@H]2[NH3+])[C@@H]1O.[H]O[H]>>[NH3+][C@H]1C(O)O[C@H](CO)[C@@H](O)[C@@H]1O.CC(=O)N[C@H]1C(O)O[C@H](CO)[C@@H](O)[C@@H]1O
Status: approved, chemically balanced.
Gene Ontology function: GO:0102277 2-acetamido-4-O-(2-amino-2-deoxy-beta-D-glucopyranosyl)-2-deoxy-D-glucose exo-beta-D-glucosaminidase activity
Cross-references: MetaCyc RXN-12544

Enzymes curated in Swiss-Prot (2 proteins, 2 organisms):
- Pyrococcus horikoshii (strain ATCC 700860 / DSM 12428 / JCM 9974 / NBRC 100139 / OT-3): glmA, Exo-beta-D-glucosaminidase (O58247; experimental; PMID:28130448)
- Thermococcus kodakarensis (strain ATCC BAA-918 / JCM 12380 / KOD1) (Pyrococcus kodakaraensis (strain KOD1)): glmA, Exo-beta-D-glucosaminidase (Q76HN4; experimental; PMID:15136574, PMID:28130448)

Literature: PMID:12923090, PMID:28130448, PMID:15136574
